MNXR180590: JM_Cre_679

Reaction: (S)-4-amino-5-oxopentanoate (MNXM1453) [side 1] = (S)-4-amino-5-oxopentanoate (MNXM1453) [side 2]
Mass and charge balanced. Transport between compartments.
Compounds:
- (S)-4-amino-5-oxopentanoate (MNXM1453; chebi:57501), C5H9NO3, charge 0, SMILES [NH3+][C@H](C=O)CCC(=O)[O-]

The same reaction in each source database:
- ModelSEED rxn34145 (JM_Cre_679): L-Glutamate1-semialdehyde [inside] = L-Glutamate1-semialdehyde [outside]
